Integrated mechanisms of action, pharmacokinetic (PK) limitations, and engineering strategies for TCEs
The trinity of T cell engagement: navigating the molecular and clinical landscape of CAR-T, TILs, and TCEs in the war against cancer. Qiang Yang, et al. Front Immunol. 2026 Jun 01;17(NA). PMC13265500, F3

Integrated mechanisms of action, pharmacokinetic (PK) limitations, and engineering strategies for TCEs. T cell engagers (TCEs) are therapeutic molecules designed to bridge T cells and target cells (typically tumor cells) for potent cytotoxicity. The diagram illustrates common TCE formats under Molecular Architecture, including small molecules based on single-chain variable fragments (scFv, lacking an Fc domain) and larger, IgG-like molecules (with an Fc domain). These molecules initiate action through Forced Cellular Bridging, physically connecting CD3 on a T cell and a tumor antigen to form an Immune synapse, notably bypassing natural MHC-mediated antigen presentation for a direct MHC-Independent Advantage. Detailed vertical panels describe the T cell-centric cellular events: Synaptic Signaling Cascade details the intracellular activation, where binding leads to CD3 microcluster formation, phosphorylation of CD3ζ ITAMs, and activation of Lck and ZAP-70; Cytoskeletal Reorganization shows subsequent polarization of the microtubule-organizing center (MTOC) and actin towards the synapse; Cytotoxic Granule Release depicts the polarized release of perforin and granzymes to induce tumor cell apoptosis. Robust TCE activation enables a single T cell to perform Serial Killing of multiple tumor cells sequentially. The right side of the diagram addresses key limitations and optimization approaches: • PK Limitations: Highlights challenges such as short half-life, significant Renal clearance, and risks of capillary leak. Strategies to address these include Fc Engineering (Extended Half-Life) via the FcRn recycling pathway, which also often incorporates mutations for FcγR silencing to prevent off-target activation of cells like macrophages or endothelium (minimizing Fc silencing). • Affinity Tuning & Masking: Approaches to balance therapeutic activation and systemic toxicity like Cytokine Release Syndrome (CRS), characterized by an IL-6 surge, endothelial activation, and capillary leak, include Affinity Tuning Strategies and the use of Masked (Pro-drug) TCEs that employ a Peptide cover for protease activation within the protease-rich tumor microenvironment (e.g., by MMPs/uPA).• Trispecific/Costimulation: Demonstrates next-generation Trispecific (Pro-drug) TCEs that integrate costimulatory signaling (e.g., via CD28 or 4-1BB) with CD3 activation and tumor antigen binding for a core, integrated signal.Ultimately, successful TCE therapy leads to desired Functional Outcomes, including memory T cell responses, enhanced T cell proliferation, IL-2 production, and long-term persistence. Summary horizontal and vertical labels indicate major mechanistic and optimization domains across the continuous landscape
